Operon: xthA
Species: Escherichia coli K-12 MG1655
Database: RegulonDB 14.5
Location: 1832428-1833234, forward strand
Promoter sequences: the transcription start is the capital letter

Genes in order:
1. xthA (b1749): exodeoxyribonuclease III

Transcription units:
- xthA, from promoter xthAp (sigma38), start -29 from xthA, sequence atcgatcaaatcacttaacaacaggcggtaagcaacgcgaaattctgctaccatccacgcActctttatctgaataaatgg. Weak evidence, PMID 34942039.
